Organism: Homo sapiens
Type: enzyme
EC: 3.2.2.29
Location: Nucleus
General function: Involved in hydrolase activity, hydrolyzing N-glycosyl compounds
Specific function: In the DNA of higher eukaryotes, hydrolytic deamination of 5-methylcytosine to thymine leads to the formation of G/T mismatches. This enzyme corrects G/T mispairs to G/C pairs. It is capable of hydrolyzing the carbon-nitrogen bond between the sugar- phosphate backbone of the DNA and a mispaired thymine. In addition to the G/T, it can remove thymine also from C/T and T/T mispairs in the order G/T >> C/T > T/T. It has no detectable activity on apyrimidinic sites and does not catalyze the removal of thymine from A/T pairs or from single-stranded DNA. It can also remove uracil and 5-bromouracil from mispairs with guanine
Domains: UDG (PF03167)

## Associated metabolites
Fructosamine; 5-Formylcytosine

## Gene Ontology
Function: catalytic activity; hydrolase activity; binding; nucleic acid binding; dna binding; hydrolase activity, acting on glycosyl bonds; hydrolase activity, hydrolyzing n-glycosyl compounds; mismatched dna binding; structure-specific dna binding; double-stranded dna binding
Process: mismatch repair; dna repair; dna metabolic process; cellular macromolecule metabolic process; macromolecule metabolic process; metabolic process

## References
PMID 15489334, PMID 8662714, PMID 8127859, PMID 8407958, PMID 11889051, PMID 15959518, PMID 16626738

Protein: G/T mismatch-specific thymine DNA glycosylase (gene TDG, UniProt Q13569, HMDBP09192, locus 12q24.1); also called Thymine-DNA glycosylase